A KEGG ortholog group

## Pathways
* Viral protein interaction with cytokine and cytokine receptor (map04061)

## Functional classification
* KEGG Orthology (KO) > Brite Hierarchies > Viral protein families > Viral proteins
* Viral proteins > dsDNA viruses > Poxviridae
* Viral network perturbations [br03223.html] > Cytokine-cytokine receptor interaction

Name of this ortholog: Poxvirus chemokine receptor 7L
KEGG ortholog K23427

## References
* Najarro P et al. Yaba-like disease virus protein 7L is a cell-surface receptor for chemokine CCL1. J Gen Virol 84:3325-36 (2003) doi:10.1099/vir.0.19591-0
